Progression of fibrosis caused by expression of ECM proteins after activation of TSP-1
Thrombospondin-1: A Key Protein That Induces Fibrosis in Diabetic Complications. Linhao Xu, et al. J Diabetes Res. 2020;2020:8043135. PMC7306092, F3

The progression of fibrosis caused by expression of ECM proteins after activation of TSP-1. After binding CD36, TSP-1 activates TGF-β1 to initiate cellular fibrosis by triggering two distinct pathways that increase the quantity of expressed ECM proteins. One pathway involves Smad signaling. The receptor-regulated Smad2 and Smad3 are phosphorylated, leading to fibrosis. The other pathway involves non-Smad signals, including the ERK1/2 and MAPK p38 pathways. On the other hand, TSP-1 binding CD47 activates Rho-Rho kinase- (ROCK-) myosin and PCK pathways to enhance TSP-1 expression and TGF-β1 activation, ultimately accelerating the progression of fibrosis. TSP-1: thrombospondin-1; PKC: protein kinase C; Ang II: angiotensin II; AT1: Ang II type 1; MAPK: mitogen-activated protein kinase; ROCK: Rho kinase; TGF-β1: transforming growth factor β1; and CTGF: connective tissue growth factor.

Possible Homo sapiens genes, matched automatically to the figure's text: CD47, CD36, RHO, SMAD4
